MNXR171167: reaction in the MetaNetX namespace

Reaction: FADH2 + A = AH2 + FAD
Not balanced or not checked.

The same reaction in each source database:
- Rhea 58680: FADH2 + A = FAD + AH2 + H(+)
